Multifunctional role of natural products for the treatment of Parkinson’s disease: At a glance
Multifunctional role of natural products for the treatment of Parkinson’s disease: At a glance. Md. Mominur Rahman, et al. Front Pharmacol. 2022;13:976385. PMC9590378, F1

Different types of pathway for neurodegeneration in PD by LB, caspase activation and releasing different types of inflammatory cytokine.

Automatic matches of the figure's words to Homo sapiens gene names (unchecked): BDNF, GDNF, DIABLO, PINK1, IL6
